Data on one enzyme class from the literature (BRENDA) (part 2 of 2)
Reaction: 5,10-methylenetetrahydrofolate + 3-methyl-2-oxobutanoate + H2O = tetrahydrofolate + 2-dehydropantoate
Natural substrates and products in Salmonella enterica: 5,10-methylenetetrahydrofolate + 3-methyl-2-oxobutanoate -> tetrahydrofolate + 2-dehydropantoate (biosynthesis of pantothenate) [Rubio 2002]; 5,10-methylenetetrahydrofolate + 3-methyl-2-oxobutanoate -> tetrahydrofolate + 2-dehydropantoate (enzyme may be the rate-limiting reaction in pantothenate biosynthesis) [Rubio 2002]
Substrates and products in Salmonella enterica: 5,10-methylenetetrahydrofolate + 3-methyl-2-oxobutanoate -> tetrahydrofolate + 2-dehydropantoate [Rubio 2002]
Cofactors in Salmonella enterica: 5,10-methylenetetrahydrofolate [Rubio 2002]; tetrahydrofolate [Rubio 2002]
Variants in Salmonella enterica: panBp654 mutant with insertion of one GC base pair upstream of the transcription start site results in an optimized panBCD promoter and a 10fold increase in transcription of the pan operon, i.e. an increased expression of panB, which is sufficient to increase pantothenate biosynthesis [Rubio 2002]
Cloning in Salmonella enterica: panB gene encoding enzyme is clustered together with other pantothenate biosynthetic genes panC and panD at 3 min of the chromosome map, panBCD operon [Rubio 2002]
Natural substrates and products in Salmonella enterica subsp. enterica serovar Typhimurium: 5,10-methylenetetrahydrofolate + 3-methyl-2-oxobutanoate -> tetrahydrofolate + 2-dehydropantoate (first committed step in pantothenate biosynthesis) [Teller 1976]
Substrates and products in Salmonella enterica subsp. enterica serovar Typhimurium: 5,10-methylenetetrahydrofolate + 3-methyl-2-oxobutanoate <=> tetrahydrofolate + 2-dehydropantoate [Teller 1976]
Cofactors in Salmonella enterica subsp. enterica serovar Typhimurium: 5,10-methylenetetrahydrofolate [Teller 1976]; tetrahydrofolate [Teller 1976]
Temperature optimum in Salmonella enterica subsp. enterica serovar Typhimurium: 37 °C (assay at) [Teller 1976]
Natural substrates and products in Corynebacterium glutamicum: 5,10-methylenetetrahydrofolate + 3-methyl-2-oxobutanoate + H2O -> tetrahydrofolate + 2-dehydropantoate [Zhang 2019]
Function in Corynebacterium glutamicum: metabolism (the enzyme is involved in D-pantothenic acid biosynthesis) [Zhang 2019]
Cloning in Corynebacterium glutamicum: expressed in Escherichia coli W3110 cells [Zhang 2019]
Natural substrates and products in Mycobacterium tuberculosis KIT 10468: 5,10-methylenetetrahydrofolate + 3-methyl-2-oxobutanoate -> tetrahydrofolate + 2-dehydropantoate (first committed step in pantothenate biosynthesis) [Kim 2001]
Substrates and products in Mycobacterium tuberculosis KIT 10468: 5,10-methylenetetrahydrofolate + 3-methyl-2-oxobutanoate -> tetrahydrofolate + 2-dehydropantoate [Kim 2001]
Natural substrates and products in Corynebacterium glutamicum ATCC 13032: 5,10-methylenetetrahydrofolate + 3-methyl-2-oxobutanoate + H2O -> tetrahydrofolate + 2-dehydropantoate [Zhang 2019]
Natural substrates and products in Escherichia coli W3110: 5,10-methylenetetrahydrofolate + 3-methyl-2-oxobutanoate + H2O -> tetrahydrofolate + 2-dehydropantoate [Thiaville 2016]

Enzyme: EC 2.1.2.11: 3-methyl-2-oxobutanoate hydroxymethyltransferase.
Protein in Salmonella enterica: serovar typhimurium [Rubio 2002]
Protein in Salmonella enterica subsp. enterica serovar Typhimurium: studied in [Teller 1976]
Protein in Corynebacterium glutamicum: studied in [Zhang 2019]
Names used in Corynebacterium glutamicum: PanB [Zhang 2019]
Protein in Mycobacterium tuberculosis KIT 10468: studied in [Kim 2001]
Protein in Corynebacterium glutamicum ATCC 13032: studied in [Zhang 2019]
Protein in Escherichia coli W3110: studied in [Thiaville 2016]
Protein in Rhizobium etli CFN 42: genomic gene panB, and a second putative MOHMT enzyme, RHE_PE00443, similar to the product of panB, is encoded on plasmid p42e [Villasenor 2011]

References:
[Teller 1976] Teller, J.H.; Powers, S.G.; Snell, E.E. Ketopantoate hydroxymethyltransferase. I. Purification and role in pantothenate biosynthesis (1976), J. Biol. Chem., 251, 3780-3785.
[Kim 2001] Kim, J.K.; Kim, K.D.; Lim, J.S.; Lee, H.G.; Kim, S.J.; Cho, S.H.; Jeong, W.H.; Choe, I.S.; Chung, T.W.; Paik, S.G.; Choe, Y.K. Cloning and characterization of the Mycobacterium bovis BCG panB gene encoding ketopantoate hydroxymethyltransferase (2001), J. Biochem. Mol. Biol., 34, 342-346.
[Rubio 2002] Rubio, A.; Downs, D.M. Elevated levels of ketopantoate hydroxymethyltransferase (PanB) lead to a physiologically significant coenzyme A elevation in Salmonella enterica serovar typhimurium (2002), J. Bacteriol., 184, 2827-2832.
[Villasenor 2011] Villasenor, T.; Brom, S.; Davalos, A.; Lozano, L.; Romero, D.; Los Santos, A.G. Housekeeping genes essential for pantothenate biosynthesis are plasmid-encoded in Rhizobium etli and Rhizobium leguminosarum (2011), BMC Microbiol., 11, 66.
[Zhang 2019] Zhang, B.; Zhang, X.M.; Wang, W.; Liu, Z.Q.; Zheng, Y.G. Metabolic engineering of Escherichia coli for D-pantothenic acid production (2019), Food Chem., 294, 267-275 .
[Thiaville 2016] Thiaville, J.J.; Frelin, O.; Garcia-Salinas, C.; Harrison, K.; Hasnain, G.; Horenstein, N.A.; Diaz de la Garza, R.I.; Henry, C.S.; Hanson, A.D.; de Crecy-Lagard, V. Experimental and metabolic modeling evidence for a folate-cleaving side-activity of ketopantoate hydroxymethyltransferase (PanB) (2016), Front. Microbiol., 7, 431 .